DEET (part 2 of 2)
Homo sapiens, Comparative Toxicogenomics Database, MeSH D003671

- [fipronil co-treated with DEET] results in decreased expression of LINC00115 mRNA (PMID 28991164)
- [fipronil co-treated with DEET] results in decreased expression of LINC00174 mRNA (PMID 28991164)
- [fipronil co-treated with DEET] results in decreased expression of LINC00240 mRNA (PMID 28991164)
- [fipronil co-treated with DEET] results in decreased expression of LINC00261 mRNA (PMID 28991164)
- [fipronil co-treated with DEET] results in decreased expression of LINC00265 mRNA (PMID 28991164)
- [fipronil co-treated with DEET] results in decreased expression of LINC00294 mRNA (PMID 28991164)
- [fipronil co-treated with DEET] results in decreased expression of LINC00311 mRNA (PMID 28991164)
- [fipronil co-treated with DEET] results in increased expression of LINC00467 mRNA (PMID 28991164)
- [fipronil co-treated with DEET] results in decreased expression of LINC00482 mRNA (PMID 28991164)
- [fipronil co-treated with DEET] results in decreased expression of LINC00574 mRNA (PMID 28991164)
- [fipronil co-treated with DEET] results in decreased expression of LINC00641 mRNA (PMID 28991164)
- [fipronil co-treated with DEET] results in decreased expression of LINC00663 mRNA (PMID 28991164)
- [fipronil co-treated with DEET] results in decreased expression of LINC00671 mRNA (PMID 28991164)
- [fipronil co-treated with DEET] results in increased expression of LINC00673 mRNA (PMID 28991164)
- [fipronil co-treated with DEET] results in decreased expression of LINC00839 mRNA (PMID 28991164)
- [fipronil co-treated with DEET] results in decreased expression of LINC00842 mRNA (PMID 28991164)
- [fipronil co-treated with DEET] results in increased expression of LINC00863 mRNA (PMID 28991164)
- [fipronil co-treated with DEET] results in decreased expression of LINC00885 mRNA (PMID 28991164)
- [fipronil co-treated with DEET] results in decreased expression of LINC00910 mRNA (PMID 28991164)
- [fipronil co-treated with DEET] results in decreased expression of LINC00921 mRNA (PMID 28991164)
- [fipronil co-treated with DEET] results in decreased expression of LINC00923 mRNA (PMID 28991164)
- [fipronil co-treated with DEET] results in decreased expression of LINC00926 mRNA (PMID 28991164)
- [fipronil co-treated with DEET] results in decreased expression of LINC00939 mRNA (PMID 28991164)
- [fipronil co-treated with DEET] results in decreased expression of LINC00997 mRNA (PMID 28991164)
- [fipronil co-treated with DEET] results in decreased expression of LINC00999 mRNA (PMID 28991164)
- [fipronil co-treated with DEET] results in decreased expression of LINC01000 mRNA (PMID 28991164)
- [fipronil co-treated with DEET] results in decreased expression of LINC01004 mRNA (PMID 28991164)
- [fipronil co-treated with DEET] results in decreased expression of LINC01018 mRNA (PMID 28991164)
- [fipronil co-treated with DEET] results in decreased expression of LINC01061 mRNA (PMID 28991164)
- [fipronil co-treated with DEET] results in decreased expression of LINC01089 mRNA (PMID 28991164)
- [fipronil co-treated with DEET] results in decreased expression of LINC01126 mRNA (PMID 28991164)
- [fipronil co-treated with DEET] results in decreased expression of LINC01134 mRNA (PMID 28991164)
- [fipronil co-treated with DEET] results in decreased expression of LINC01140 mRNA (PMID 28991164)
- [fipronil co-treated with DEET] results in decreased expression of LINC01160 mRNA (PMID 28991164)
- [fipronil co-treated with DEET] results in decreased expression of LINC01252 mRNA (PMID 28991164)
- [fipronil co-treated with DEET] results in decreased expression of LINC01270 mRNA (PMID 28991164)
- [fipronil co-treated with DEET] results in decreased expression of LINC01347 mRNA (PMID 28991164)
- [fipronil co-treated with DEET] results in decreased expression of LINC01426 mRNA (PMID 28991164)
- [fipronil co-treated with DEET] results in decreased expression of LINC01530 mRNA (PMID 28991164)
- [fipronil co-treated with DEET] results in decreased expression of LINC01554 mRNA (PMID 28991164)
- [fipronil co-treated with DEET] results in decreased expression of LINC01558 mRNA (PMID 28991164)
- [fipronil co-treated with DEET] results in decreased expression of LINC01569 mRNA (PMID 28991164)
- [fipronil co-treated with DEET] results in increased expression of LINC01587 mRNA (PMID 27091632, 28991164)
- [fipronil co-treated with DEET] results in increased expression of LINC01619 mRNA (PMID 28991164)
- [fipronil co-treated with DEET] results in decreased expression of LINC01750 mRNA (PMID 28991164)
- [fipronil co-treated with DEET] results in decreased expression of LINC01963 mRNA (PMID 28991164)
- [fipronil co-treated with DEET] results in decreased expression of LINC02035 mRNA (PMID 28991164)
- [fipronil co-treated with DEET] results in decreased expression of LINC02363 mRNA (PMID 28991164)
- [fipronil co-treated with DEET] results in decreased expression of LINC02499 mRNA (PMID 28991164)
- [fipronil co-treated with DEET] results in decreased expression of LINC02532 mRNA (PMID 28991164)
- [fipronil co-treated with DEET] results in decreased expression of LINC02603 mRNA (PMID 28991164)
- [fipronil co-treated with DEET] results in decreased expression of LRRC37A4P mRNA (PMID 28991164)
- [fipronil co-treated with DEET] results in increased expression of LSP1P4 mRNA (PMID 28991164)
- [fipronil co-treated with DEET] results in increased expression of LYPLAL1-AS1 mRNA (PMID 28991164)
- [fipronil co-treated with DEET] results in decreased expression of MALAT1 mRNA (PMID 28991164)
- [fipronil co-treated with DEET] results in decreased expression of MAN1B1-DT mRNA (PMID 28991164)
- [fipronil co-treated with DEET] results in decreased expression of MAP4K3-DT mRNA (PMID 28991164)
- [fipronil co-treated with DEET] results in decreased expression of MBL1P mRNA (PMID 28991164)
- [fipronil co-treated with DEET] results in decreased expression of MEG3 mRNA (PMID 28991164)
- [fipronil co-treated with DEET] results in decreased expression of MIR100HG mRNA (PMID 28991164)
- [fipronil co-treated with DEET] results in increased expression of MIR4435-2HG mRNA (PMID 28991164)
- [fipronil co-treated with DEET] results in decreased expression of MIR4453HG mRNA (PMID 28991164)
- [fipronil co-treated with DEET] results in decreased expression of MIR600HG mRNA (PMID 28991164)
- [fipronil co-treated with DEET] results in decreased expression of MIR99AHG mRNA (PMID 28991164)
- [fipronil co-treated with DEET] results in decreased expression of MLANA mRNA (PMID 27091632)
- [fipronil co-treated with DEET] results in decreased expression of MROCKI mRNA (PMID 28991164)
- [fipronil co-treated with DEET] results in decreased expression of MRPL23-AS1 mRNA (PMID 28991164)
- [fipronil co-treated with DEET] results in increased expression of MSL3B mRNA (PMID 28991164)
- [fipronil co-treated with DEET] results in decreased expression of MST1P2 mRNA (PMID 28991164)
- [fipronil co-treated with DEET] results in decreased expression of MT1B mRNA (PMID 27091632)
- [fipronil co-treated with DEET] results in decreased expression of MT1JP mRNA (PMID 28991164)
- [fipronil co-treated with DEET] results in increased expression of MT1L mRNA (PMID 28991164)
- [fipronil co-treated with DEET] results in increased expression of MT3 mRNA (PMID 27091632)
- [fipronil co-treated with DEET] results in increased expression of MTLN mRNA (PMID 28991164)
- [fipronil co-treated with DEET] results in decreased expression of MTMR9LP mRNA (PMID 28991164)
- [fipronil co-treated with DEET] results in decreased expression of MTRNR2L1 mRNA (PMID 27091632)
- [fipronil co-treated with DEET] results in decreased expression of MZF1-AS1 mRNA (PMID 28991164)
- [fipronil co-treated with DEET] results in increased expression of NCBP2AS2 mRNA (PMID 28991164)
- [fipronil co-treated with DEET] results in decreased expression of NDUFA6-DT mRNA (PMID 28991164)
- [fipronil co-treated with DEET] results in decreased expression of NDUFB2-AS1 mRNA (PMID 28991164)
- [fipronil co-treated with DEET] results in decreased expression of NEAT1 mRNA (PMID 28991164)
- [fipronil co-treated with DEET] results in decreased expression of NIPBL-DT mRNA (PMID 28991164)
- [fipronil co-treated with DEET] results in increased expression of NR0B2 mRNA (PMID 27091632)
- [fipronil co-treated with DEET] results in decreased expression of NR3C2 mRNA (PMID 27091632)
- [fipronil co-treated with DEET] results in increased expression of OSER1-DT mRNA (PMID 28991164)
- [fipronil co-treated with DEET] results in decreased expression of PCAT18 mRNA (PMID 28991164)
- [fipronil co-treated with DEET] results in decreased expression of PCAT19 mRNA (PMID 28991164)
- [fipronil co-treated with DEET] results in decreased expression of PDCD4-AS1 mRNA (PMID 28991164)
- [fipronil co-treated with DEET] results in decreased expression of PDXDC2P mRNA (PMID 28991164)
- [fipronil co-treated with DEET] results in decreased expression of PFN1P2 mRNA (PMID 28991164)
- [fipronil co-treated with DEET] results in decreased expression of PGM5P2 mRNA (PMID 28991164)
- [fipronil co-treated with DEET] results in decreased expression of PI4KAP1 mRNA (PMID 28991164)
- [fipronil co-treated with DEET] results in increased expression of PI4KAP2 mRNA (PMID 28991164)
- [fipronil co-treated with DEET] results in decreased expression of PITRM1-AS1 mRNA (PMID 28991164)
- [fipronil co-treated with DEET] results in increased expression of PMS2P4 mRNA (PMID 28991164)
- [fipronil co-treated with DEET] results in decreased expression of PMS2P9 mRNA (PMID 28991164)
- [fipronil co-treated with DEET] results in increased expression of POR mRNA (PMID 27091632)
- [fipronil co-treated with DEET] results in decreased expression of PPIEL mRNA (PMID 28991164)
- [fipronil co-treated with DEET] results in increased expression of PRAMEF8 mRNA (PMID 27091632)
- [fipronil co-treated with DEET] results in decreased expression of PRICKLE2-AS1 mRNA (PMID 28991164)
- [fipronil co-treated with DEET] results in decreased expression of PRICKLE2-AS3 mRNA (PMID 28991164)
- [fipronil co-treated with DEET] results in decreased expression of PRKXP1 mRNA (PMID 28991164)
- [fipronil co-treated with DEET] results in decreased expression of PRORSD1P mRNA (PMID 28991164)
- [fipronil co-treated with DEET] results in increased expression of PRR34-AS1 mRNA (PMID 28991164)
- [fipronil co-treated with DEET] results in increased expression of PSG9 mRNA (PMID 27091632)
- [fipronil co-treated with DEET] results in decreased expression of PSMG3-AS1 mRNA (PMID 28991164)
- [fipronil co-treated with DEET] results in decreased expression of PSORS1C3 mRNA (PMID 28991164)
- [fipronil co-treated with DEET] results in decreased expression of PTCSC3 mRNA (PMID 28991164)
- [fipronil co-treated with DEET] results in decreased expression of PTGES2-DT mRNA (PMID 28991164)
- [fipronil co-treated with DEET] results in decreased expression of RAD51-AS1 mRNA (PMID 28991164)
- [fipronil co-treated with DEET] results in decreased expression of RAMP2-AS1 mRNA (PMID 28991164)
- [fipronil co-treated with DEET] results in increased expression of RASA4CP mRNA (PMID 28991164)
- [fipronil co-treated with DEET] results in decreased expression of RBM26-AS1 mRNA (PMID 28991164)
- [fipronil co-treated with DEET] results in increased expression of RCHY1 mRNA (PMID 28991164)
- [fipronil co-treated with DEET] results in increased expression of ROCK1P1 mRNA (PMID 28991164)
- [fipronil co-treated with DEET] results in increased expression of RP9P mRNA (PMID 28991164)
- [fipronil co-treated with DEET] results in increased expression of RPL23AP7 mRNA (PMID 28991164)
- [fipronil co-treated with DEET] results in increased expression of RPL23AP82 mRNA (PMID 28991164)
- [fipronil co-treated with DEET] results in decreased expression of RPL23AP87 mRNA (PMID 28991164)
- [fipronil co-treated with DEET] results in decreased expression of RPL32P3 mRNA (PMID 28991164)
- [fipronil co-treated with DEET] results in decreased expression of RPS10P7 mRNA (PMID 28991164)
- [fipronil co-treated with DEET] results in increased expression of RPSA2 mRNA (PMID 28991164)
- [fipronil co-treated with DEET] results in decreased expression of RUBCN mRNA (PMID 27091632)
- [fipronil co-treated with DEET] results in decreased expression of SCARNA17 mRNA (PMID 28991164)
- [fipronil co-treated with DEET] results in decreased expression of SCART1 mRNA (PMID 28991164)
- [fipronil co-treated with DEET] results in decreased expression of SEPTIN7P2 mRNA (PMID 28991164)
- [fipronil co-treated with DEET] results in increased expression of SERPINB9P1 mRNA (PMID 28991164)
- [fipronil co-treated with DEET] results in increased expression of SH3BP5-AS1 mRNA (PMID 28991164)
- [fipronil co-treated with DEET] results in decreased expression of SLC16A2 mRNA (PMID 27091632)
- [fipronil co-treated with DEET] results in decreased expression of SLC25A21-AS1 mRNA (PMID 28991164)
- [fipronil co-treated with DEET] results in decreased expression of SLC25A25-AS1 mRNA (PMID 28991164)
- [fipronil co-treated with DEET] results in increased expression of SLC51B mRNA (PMID 27091632)
- [fipronil co-treated with DEET] results in increased expression of SMG1P5 mRNA (PMID 28991164)
- [fipronil co-treated with DEET] results in decreased expression of SMG1P7 mRNA (PMID 28991164)
- [fipronil co-treated with DEET] results in decreased expression of SMG7-AS1 mRNA (PMID 28991164)
- [fipronil co-treated with DEET] results in increased expression of SMIM30 mRNA (PMID 28991164)
- [fipronil co-treated with DEET] results in decreased expression of SNAP25-AS1 mRNA (PMID 28991164)
- [fipronil co-treated with DEET] results in increased expression of SNHG15 mRNA (PMID 28991164)
- [fipronil co-treated with DEET] results in increased expression of SNHG16 mRNA (PMID 28991164)
- [fipronil co-treated with DEET] results in increased expression of SNHG33 mRNA (PMID 28991164)
- [fipronil co-treated with DEET] results in increased expression of SNHG5 mRNA (PMID 28991164)
- [fipronil co-treated with DEET] results in increased expression of SNHG6 mRNA (PMID 28991164)
- [fipronil co-treated with DEET] results in increased expression of SNHG8 mRNA (PMID 28991164)
- [fipronil co-treated with DEET] results in increased expression of SNHG9 mRNA (PMID 28991164)
- [fipronil co-treated with DEET] results in increased expression of SNX29P2 mRNA (PMID 28991164)
- [fipronil co-treated with DEET] results in decreased expression of SPDYE7P mRNA (PMID 28991164)
- [fipronil co-treated with DEET] results in increased expression of STAG3L4 mRNA (PMID 28991164)
- [fipronil co-treated with DEET] results in decreased expression of STPG3-AS1 mRNA (PMID 28991164)
- [fipronil co-treated with DEET] results in increased expression of SULT1A1 mRNA (PMID 27091632)
- [fipronil co-treated with DEET] results in increased expression of SULT1A2 mRNA (PMID 27091632)
- [fipronil co-treated with DEET] results in decreased expression of SULT1B1 mRNA (PMID 27091632)
- [fipronil co-treated with DEET] results in increased expression of SULT1C2 mRNA (PMID 27091632)
- [fipronil co-treated with DEET] results in decreased expression of SULT1E1 mRNA (PMID 27091632)
- [fipronil co-treated with DEET] results in increased expression of SULT2A1 mRNA (PMID 27091632)
- [fipronil co-treated with DEET] results in increased expression of SVIL-AS1 mRNA (PMID 28991164)
- [fipronil co-treated with DEET] results in decreased expression of SYNE3 mRNA (PMID 28991164)
- [fipronil co-treated with DEET] results in decreased expression of TAPT1-AS1 mRNA (PMID 28991164)
- [fipronil co-treated with DEET] results in increased expression of TEKT4P2 mRNA (PMID 28991164)
- [fipronil co-treated with DEET] results in increased expression of THRSP mRNA (PMID 27091632)
- [fipronil co-treated with DEET] results in decreased expression of THUMPD3-AS1 mRNA (PMID 28991164)
- [fipronil co-treated with DEET] results in decreased expression of TLR8-AS1 mRNA (PMID 28991164)
- [fipronil co-treated with DEET] results in decreased expression of TMCC1-DT mRNA (PMID 28991164)
- [fipronil co-treated with DEET] results in decreased expression of TMEM198B mRNA (PMID 28991164)
- [fipronil co-treated with DEET] results in decreased expression of TMEM212 mRNA (PMID 27091632)
- [fipronil co-treated with DEET] results in decreased expression of TMEM220-AS1 mRNA (PMID 28991164)
- [fipronil co-treated with DEET] results in decreased expression of TMEM9B-AS1 mRNA (PMID 28991164)
- [fipronil co-treated with DEET] results in decreased expression of TPTEP1 mRNA (PMID 28991164)
- [fipronil co-treated with DEET] results in increased expression of TREML3P mRNA (PMID 28991164)
- [fipronil co-treated with DEET] results in decreased expression of TSIX mRNA (PMID 28991164)
- [fipronil co-treated with DEET] results in increased expression of UBA6-DT mRNA (PMID 28991164)
- [fipronil co-treated with DEET] results in decreased expression of UBE2Q2P1 mRNA (PMID 28991164)
- [fipronil co-treated with DEET] results in increased expression of UCA1 mRNA (PMID 28991164)
- [fipronil co-treated with DEET] results in decreased expression of UGDH-AS1 mRNA (PMID 28991164)
- [fipronil co-treated with DEET] results in decreased expression of URAHP mRNA (PMID 28991164)
- [fipronil co-treated with DEET] results in increased expression of URB1-AS1 mRNA (PMID 28991164)
- [fipronil co-treated with DEET] results in decreased expression of VN1R2 mRNA (PMID 27091632)
- [fipronil co-treated with DEET] results in increased expression of WASH2P mRNA (PMID 28991164)
- [fipronil co-treated with DEET] results in increased expression of WASH3P mRNA (PMID 28991164)
- [fipronil co-treated with DEET] results in decreased expression of WASH5P mRNA (PMID 28991164)
- [fipronil co-treated with DEET] results in decreased expression of WHAMMP2 mRNA (PMID 28991164)
- [fipronil co-treated with DEET] results in decreased expression of XIST mRNA (PMID 28991164)
- [fipronil co-treated with DEET] results in decreased expression of YY1P2 mRNA (PMID 28991164)
- [fipronil co-treated with DEET] results in increased expression of ZFAS1 mRNA (PMID 28991164)
- [fipronil co-treated with DEET] results in increased expression of ZMIZ1-AS1 mRNA (PMID 28991164)
- [fipronil co-treated with DEET] results in decreased expression of ZNF37BP mRNA (PMID 28991164)
- [fipronil co-treated with DEET] results in decreased expression of ZNF767P mRNA (PMID 28991164)
- [fipronil co-treated with DEET] results in decreased expression of ZNF793 mRNA (PMID 27091632)

Effects on cell and tissue processes:
- DEET results in increased calcium ion import, in Erythrocytes (PMID 30880218)
- DEET affects cellular calcium ion homeostasis, in Erythrocytes (PMID 30880218)
- DEET results in increased phosphatidylserine exposure on blood platelet, in Erythrocytes (PMID 30880218)
- [DEET results in increased phosphatidylserine exposure on blood platelet] promotes the reaction [ANXA5 protein binds to Phosphatidylserines], in Erythrocytes (PMID 30880218)
- DEET affects regulation of cell size, in Erythrocytes (PMID 30880218)
